superpathway of phosphatidylcholine biosynthesis

Organisms with evidence: Spinacia oleracea, Arabidopsis thaliana, Bradyrhizobium diazoefficiens USDA 110, Rattus norvegicus, Saccharomyces cerevisiae, Treponema denticola, Homo sapiens, Glycine max, Streptococcus pneumoniae, Lathyrus oleraceus
Source: MetaCyc
The source copy stores no step order; order and directions below are inferred from shared metabolites.

Identifier: PWY4FS-5
Sub-pathways: phosphatidylcholine biosynthesis IV; phosphatidylcholine biosynthesis III; phosphatidylcholine biosynthesis II; phosphatidylcholine biosynthesis I
Expected taxonomic range: Viridiplantae

Steps:
1. S-adenosyl-L-methionine + O-phosphoethanolamine => H+ + S-adenosyl-L-homocysteine + N-methylethanolamine phosphate (EC 2.1.1.103; 2.1.1.103-RXN)
   enzyme: phosphoethanolamine N-methyltransferase, gene not recorded
   enzyme: S-adenosyl-L-methionine:ethanolamine-phosphate N-methyltransferase, gene not recorded (protein phosphoethanolamine N-methyltransferase)
   enzyme: phosphoethanolamine N-methyltransferase [Spinacia oleracea], encoded by PEAMT
   enzyme: phosphoethanolamine N-methyltransferase [Arabidopsis thaliana], encoded by NMT 1
2. H+ + N-methylethanolamine phosphate + CTP => CDP-N-methylethanolamine + diphosphate (EC 2.7.7.57; 2.7.7.57-RXN)
   enzyme: N-methylphosphoethanolamine cytidylyltransferase, gene not recorded
3. CDP-N-methylethanolamine + a 1,2-diacyl-sn-glycerol => a phosphatidyl-N-methylethanolamine + CMP + H+ (EC 2.7.8.-; RXN4FS-1)
   no enzyme is linked to this step in the database
   follows step 9
4. S-adenosyl-L-methionine + a phosphatidyl-N-methylethanolamine => a phosphatidyl-N-dimethylethanolamine + H+ + S-adenosyl-L-homocysteine (EC 2.1.1.71; 2.1.1.71-RXN)
   enzyme: phosphatidyl-N-methylethanolamine N-methyltransferase, gene not recorded
   enzyme: phosphatidyl-N-methylethanolamine N-methyltransferase [Bradyrhizobium japonicum], encoded by pmtX1 (Q89ES8)
   enzyme: phosphatidyl-N-methylethanolamine N-methyltransferase [Rattus norvegicus], encoded by Pemt (Q08388); inhibited by S-adenosyl-L-homocysteine; located in endoplasmic reticulum membrane
   enzyme: phosphatidyl-N-methylethanolamine N-methyltransferase [Saccharomyces cerevisiae], encoded by OPI3 (YJR073C); cofactors: Ca2+, Mg2+; inhibited by Hg2+, Triton X-100, S-adenosyl-L-homocysteine, octyl β-D-glucopyranoside, p-chloromercuriphenylsulfonate, cholate
5. S-adenosyl-L-methionine + N-methylethanolamine phosphate => H+ + N-dimethylethanolamine phosphate + S-adenosyl-L-homocysteine (EC 2.1.1.103; RXN-5642)
   enzyme: S-adenosyl-L-methionine:N-methylethanolamine-phosphate N-methyltransferase, gene not recorded (protein phosphoethanolamine N-methyltransferase)
   enzyme: N-methylphosphoethanolamine N-methyltransferase, gene not recorded
   enzyme: S-adenosyl-L-methionine:N-methylethanolamine-phosphate N-methyltransferase [Arabidopsis thaliana], encoded by NMT 1
   enzyme: S-adenosyl-L-methionine:N-methylethanolamine-phosphate N-methyltransferase [Spinacia oleracea], encoded by PEAMT
   follows step 1
6. H+ + N-dimethylethanolamine phosphate + CTP => CDP-N-dimethylethanolamine + diphosphate (EC 2.7.7.-; RXN4FS-3)
   enzyme: N-dimethylphosphoethanolamine cytidylyltransferase, gene not recorded
7. CDP-N-dimethylethanolamine + a 1,2-diacyl-sn-glycerol => a phosphatidyl-N-dimethylethanolamine + CMP + H+ (EC 2.7.8.-; RXN4FS-4)
   no enzyme is linked to this step in the database
   follows step 9
8. S-adenosyl-L-methionine + a phosphatidyl-N-dimethylethanolamine => a phosphatidylcholine + S-adenosyl-L-homocysteine + H+ (EC 2.1.1.71; RXN4FS-2)
   enzyme: phosphatidyl-N-dimethylethanolamine N-methyltransferase [Rattus norvegicus], encoded by Pemt (Q08388); inhibited by S-adenosyl-L-homocysteine; located in endoplasmic reticulum membrane
   enzyme: phosphatidyl-N-dimethylethanolamine N-methyltransferase [Saccharomyces cerevisiae], encoded by OPI3 (YJR073C)
   enzyme: phosphatidyl-N-dimethylethanolamine N-methyltransferase, gene not recorded
   enzyme: phosphatidyl-N-dimethylethanolamine N-methyltransferase [Bradyrhizobium japonicum], encoded by pmtX1 (Q89ES8)
   follows step 4
9. a phosphatidylcholine + CMP + H+ <=> a 1,2-diacyl-sn-glycerol + CDP-choline (EC 2.7.8.2; RXN-5781)
   enzyme: cholinephosphotransferase, gene not recorded (protein aminoalcoholphosphotransferase); inhibited by CMP, Ca2+
   enzyme: diacylglycerol cholinephosphotransferase [Treponema denticola], encoded by CPT (Q73RR4); cofactors: Mn2+
   enzyme: CDP-choline:1,2-diacylglycerol cholinephosphotransferase, gene not recorded
   enzyme: CDP-choline:1,2-diacylglycerol cholinephosphotransferase, gene not recorded (protein aminoalcoholphosphotransferase); inhibited by CMP (allosteric), Ca2+
   enzyme: CDP-choline:1,2-diacylglycerol cholinephosphotransferase, gene not recorded; inhibited by CDP-ethanolamine (competitive), CDP-choline (competitive)
   enzyme: 1,2-diacyl-sn-glycerol cholinephosphotransferase [Homo sapiens], encoded by CEPT1 (PRO1101); cofactors: Mg2+; located in endoplasmic reticulum membrane
   enzyme: cholinephosphotransferase [Saccharomyces cerevisiae], encoded by CPT1 (YNL130C); cofactors: a phospholipid; activated by Mg2+; inhibited by octyl β-D-glucopyranoside, decylglucoside, CMP
   enzyme: cholinephosphotransferase, gene not recorded (protein aminoalcoholphosphotransferase); inhibited by Ca2+, CMP
   enzyme: CDP-choline:1,2-diacyl-sn-glycerol cholinephosphotransferase, gene not recorded (protein aminoalcoholphosphotransferase); inhibited by CMP (allosteric), Ca2+
   enzyme: CDP-choline:1,2-diacyl-sn-glycerol cholinephosphotransferase [Glycine max], encoded by AAPT1
   enzyme: CDP-choline:1,2-diacyl-sn-glycerol cholinephosphotransferase [Arabidopsis thaliana], encoded by AAPT1, AAPT2
10. S-adenosyl-L-methionine + N-dimethylethanolamine phosphate => H+ + phosphocholine + S-adenosyl-L-homocysteine (EC 2.1.1.103; RXN-5643)
   enzyme: S-adenosyl-L-methionine:N-dimethylethanolamine-phosphate N-methyltransferase, gene not recorded (protein phosphoethanolamine N-methyltransferase)
   enzyme: S-adenosyl-L-methionine:N-dimethylethanolamine-phosphate N-methyltransferase [Arabidopsis thaliana], encoded by NMT 1
   enzyme: S-adenosyl-L-methionine:N-dimethylethanolamine-phosphate N-methyltransferase [Spinacia oleracea], encoded by PEAMT
   follows step 5
11. choline + ATP => H+ + phosphocholine + ADP (EC 2.7.1.32; CHOLINE-KINASE-RXN)
   enzyme: choline kinase [Treponema denticola], encoded by licCA (Q7WYX5)
   enzyme: choline kinase [Homo sapiens], encoded by CHKA (P35790); cofactors: Mg2+; inhibited by hemicholinium-3
   enzyme: choline kinase [Saccharomyces cerevisiae], encoded by CKI1 (YLR133W); cofactors: Mg2+; inhibited by Hg2+, ADP, Cu2+
   enzyme: choline kinase, gene not recorded
   enzyme: choline kinase, gene not recorded; inhibited by N-dimethylethanolamine (competitive)
   enzyme: choline kinase [Streptococcus pneumoniae], encoded by licA (Q8DPI4); cofactors: Mg2+; located in cytosol
   enzyme: choline kinase [Glycine max], encoded by GmCK1, GmCK2
12. CTP + phosphocholine + H+ => CDP-choline + diphosphate (EC 2.7.7.15; 2.7.7.15-RXN)
   enzyme: choline-phosphate cytidylyltransferase [Homo sapiens], encoded by PCYT1A (P49585); located in membrane
   enzyme: choline-phosphate cytidylyltransferase [Saccharomyces cerevisiae], encoded by PCT1 (YGR202C)
   enzyme: choline-phosphate cytidylyltransferase [Streptococcus pneumoniae], encoded by licC (spr1145); cofactors: Mg2+; inhibited by Ca2+; located in cytosol
   enzyme: cholinephosphate cytidylyltransferase, gene not recorded (protein cholinephosphate cytidylyltransferase subunit)
   enzyme: cholinephosphate cytidylyltransferase, gene not recorded; activated by (indol-3-yl)acetate
   enzyme: CTP:phosphocholine cytidylyltransferase [Treponema denticola], encoded by licCA (Q7WYX5)
   enzyme: cholinephosphate cytidylyltransferase [Pisum sativum], encoded by PCT2
   follows step 10

Genes (20): PEAMT, NMT 1, pmtX1, Pemt, OPI3, CPT, CEPT1, CPT1, AAPT1, AAPT2, licCA, CHKA, CKI1, licA, GmCK1, GmCK2, PCYT1A, PCT1, licC, PCT2
